Curated chemical-gene interactions, Comparative Toxicogenomics Database
Organism: Homo sapiens

The compound analog results in increased phosphorylation of protein:
- AKT1, IRS1 (PMID 24462957)

The compound analog results in increased expression of protein:
- CCNE1 (PMID 24462957)

Effects on cell and tissue processes:
- 2-(4-morpholinyl)-8-phenyl-4H-1-benzopyran-4-one inhibits the reaction [the compound analog results in increased cell population proliferation], in Hep G2 Cells (PMID 24462957)
- IGF1R affects the reaction [the compound analog results in increased cell population proliferation], in Hep G2 Cells (PMID 24462957)
- pyrazolanthrone inhibits the reaction [the compound analog results in increased cell population proliferation], in Hep G2 Cells (PMID 24462957)
- the compound analog results in increased cell population proliferation, in Hep G2 Cells (PMID 24462957)
- the compound analog results in increased negative regulation of mitotic cell cycle, in Hep G2 Cells (PMID 24462957)

Compound: thorium nitrate (MeSH C036680)
